Regulon: YvfU regulon
Organism: Paenibacillus sp. JDR-2
Source: RegPrecise 3
Regulator type: Transcription factor
Regulation mode: repressor
Size: 4 genes in 1 operons
Method: comparative genomics reconstruction; positions are relative to the first gene's start codon
Biological process: Metabolite transport
Effector: YvfT, sensor histidine kinase
Regulator family: LuxR
Regulator locus tag: Pjdr2_0719
Regulog: YvfU - Bacillales

Regulated operons:
- yvfR-yvfS-yvfT-yvfU. Site: ATGACAT-(0)-TTGTCAT at -140 (score 7.9). Genes: yvfR (Pjdr2_0716): Putative ABC efflux transporter ATP-binding protein; yvfS (Pjdr2_0717): Putative ABC transporter permease; yvfT (Pjdr2_0718): Two-component sensor histidine kinase; yvfU (Pjdr2_0719): Two-component response regulator.
